Pathway figure: Proposed signaling pathways for betulinic acid (BA)-induced eNOS activation through phosphorylation of the Ser1177 residue in EA.hy 926 cells
Paper: Estrogen Receptor Signaling and the PI3K/Akt Pathway Are Involved in Betulinic Acid-Induced eNOS Activation. Nicolas Hohmann, et al. Molecules. 2016 Aug;21(8):973. PMC6273205, F7

Caption: Proposed signaling pathways for betulinic acid (BA)-induced eNOS activation through phosphorylation of the Ser1177 residue in EA.hy 926 cells. BA-induced eNOS Ser1177 phosphorylation and NO formation are prevented by the estrogen receptor (ER) antagonist ICI 182,780 or by pharmacological inhibition of the phosphatidyl-inositol-3-kinase (PI3K)/Akt pathway with wortmannin or LY294002. In addition, a previous study [] has demonstrated the involvement of l-type calcium channels (LTCC), ryanodine receptors (RyR), calmodulin (CaM), calcium calmodulin dependent kinase II (CaMKII), calcium calmodulin dependent protein kinase kinase (CaMKK), and AMP-activated protein kinase (AMPK).
